# MRR1 regulon (part 2 of 3)

Organism: Candida parapsilosis CDC317
Source: YEASTRACT+
Targets: 3793 genes: 0 with DNA binding evidence, 3793 with expression evidence, 0 with both
Sign: positive means that the factor raises the gene's expression

CPAR2_105710, CPAR2_105740, CPAR2_105770, CPAR2_105840, CPAR2_105850, CPAR2_105940, CPAR2_106010, CPAR2_106080, CPAR2_106090, CPAR2_106100, CPAR2_106200, CPAR2_106390, CPAR2_106500, CPAR2_106520, CPAR2_106560, CPAR2_106670, CPAR2_106680, CPAR2_106690, CPAR2_106700, CPAR2_106730, CPAR2_106790, CPAR2_106920, SSA2, CPAR2_107010, CPAR2_107020,
CPAR2_107030, CPAR2_107050, CPAR2_107090, CPAR2_107100, CPAR2_107150, CPAR2_107160, CPAR2_107180, CPAR2_107200, CPAR2_107230, CPAR2_107330, CPAR2_107380, CPAR2_107480, CPAR2_107490, CPAR2_107510, CPAR2_107660, CPAR2_107780, CPAR2_107800, CPAR2_107810, CPAR2_107850, CPAR2_107900, CPAR2_107910, CPAR2_107960, CPAR2_107990, CPAR2_108000, CPAR2_108010,
CPAR2_108050, CPAR2_108070, CPAR2_108240, CPAR2_108270, CPAR2_108340, CPAR2_108360, CPAR2_108370, CPAR2_108430, CPAR2_108440, CPAR2_108480, CPAR2_108490, CPAR2_108500, CPAR2_108510, CPAR2_108520, CPAR2_108530, CPAR2_108540, CPAR2_108550, CPAR2_108570, CPAR2_108580, CPAR2_108690, CPAR2_108700, CPAR2_108710, CPAR2_108750, CPAR2_108790, CPAR2_108800,
CPAR2_108860, CPAR2_108880, CPAR2_108890, CPAR2_108900, CPAR2_108915, CPAR2_108990, CPAR2_109000, CPAR2_109010, CPAR2_109020, CPAR2_109030, CPAR2_109050, CPAR2_109070, CPAR2_109110, CPAR2_109160, CPAR2_109210, CPAR2_109230, CPAR2_109320, CPAR2_109330, CPAR2_109390, CPAR2_109400, CPAR2_109450, CPAR2_109460, CPAR2_109470, CPAR2_109490, CPAR2_109640,
CPAR2_109650, CPAR2_109670, CPAR2_109690, CPAR2_109700, CPAR2_109730, CPAR2_109750, CPAR2_109780, CPAR2_109840, CPAR2_109900, CPAR2_109920, CPAR2_109930, CPAR2_109990, CPAR2_110090, CPAR2_110100, CPAR2_110120, CPAR2_110130, CPAR2_110160, CPAR2_110220, CPAR2_110230, CPAR2_110240, CPAR2_110270, CPAR2_110360, CPAR2_110370, CPAR2_110380, CPAR2_110400,
CPAR2_110420, CPAR2_110430, CPAR2_110490, CPAR2_200010, CPAR2_200020, CPAR2_200070, CPAR2_200120, CPAR2_200240, CPAR2_200250, CPAR2_200280, CPAR2_200350, CPAR2_200410, CPAR2_200460, CPAR2_200500, CPAR2_200520, CPAR2_200540, CPAR2_200550, CPAR2_200570, CPAR2_200640, CPAR2_200660, CPAR2_200720, CPAR2_200740, UGA3, CPAR2_200820, CPAR2_200840,
CPAR2_200850, CPAR2_200860, CPAR2_200970, CPAR2_200980, CPAR2_200990, CPAR2_201170, CPAR2_201200, CPAR2_201210, CPAR2_201220, CPAR2_201280, CPAR2_201290, CPAR2_201300, CPAR2_201420, CPAR2_201430, CPAR2_201450, CPAR2_201580, CPAR2_201610, CPAR2_201620, CPAR2_201630, CPAR2_201690, CPAR2_201730, CPAR2_201740, CPAR2_201810, CPAR2_201870, CPAR2_201900,
CPAR2_201910, CPAR2_202050, CPAR2_202120, CPAR2_202130, CPAR2_202150, CPAR2_202280, CPAR2_202320, CPAR2_202370, CPAR2_202420, CPAR2_202450, CPAR2_202460, CPAR2_202480, CPAR2_202540, CPAR2_202610, CPAR2_202630, CPAR2_202640, CPAR2_202650, CPAR2_202680, CGA1, CPAR2_202770, CPAR2_202840, CPAR2_202860, CPAR2_202960, CPAR2_202970, CPAR2_202980,
CPAR2_203010, CPAR2_203020, CPAR2_203050, CPAR2_203060, CPAR2_203120, CPAR2_203150, CPAR2_203180, CPAR2_203210, CPAR2_203220, CPAR2_203290, CPAR2_203300, CPAR2_203310, CPAR2_203320, CPAR2_203330, CPAR2_203350, CPAR2_203380, CPAR2_203440, CPAR2_203490, CPAR2_203530, CPAR2_203570, CPAR2_203670, CPAR2_203710, CPAR2_203720, CPAR2_203730, CPAR2_203770,
CPAR2_203780, CPAR2_203800, CPAR2_203830, CPAR2_203840, CPAR2_203860, CPAR2_203940, CPAR2_203970, CPAR2_204000, CPAR2_204040, CPAR2_204050, CPAR2_204110, CPAR2_204150, CPAR2_204160, CPAR2_204240, CPAR2_204280, CPAR2_204290, CPAR2_204320, CPAR2_204330, CPAR2_204350, CPAR2_204370, CPAR2_204390, CPAR2_204400, CPAR2_204460, CPAR2_204510, CPAR2_204600,
CPAR2_204610, CPAR2_204690, CPAR2_204760, CPAR2_204770, CPAR2_204810, HBT2, CPAR2_204850, CPAR2_204860, CPAR2_204890, CPAR2_204900, CPAR2_204910, CPAR2_204920, CPAR2_204930, CPAR2_205000, CPAR2_205010, CPAR2_205030, CPAR2_205070, CPAR2_205080, CPAR2_205100, CPAR2_205120, CPAR2_205290, CPAR2_205370, CPAR2_205380, CPAR2_205450, CPAR2_205490,
CPAR2_205540, CPAR2_205580, CPAR2_205650, CPAR2_205680, CPAR2_205800, CPAR2_205850, CPAR2_205860, CPAR2_206020, CPAR2_206030, CPAR2_206050, CPAR2_206070, CPAR2_206130, CPAR2_206180, CPAR2_206240, CPAR2_206270, CPAR2_206360, CPAR2_206370, CPAR2_206390, CPAR2_206410, CPAR2_206440, CPAR2_206450, CPAR2_206530, CPAR2_206540, CPAR2_206560, CPAR2_206610,
CPAR2_206660, CPAR2_206830, CPAR2_206840, CPAR2_206870, CPAR2_206880, CPAR2_206910, CPAR2_207020, CPAR2_207030, CPAR2_207040, CPAR2_207120, CPAR2_207130, CPAR2_207150, CPAR2_207160, CPAR2_207180, CPAR2_207220, CPAR2_207260, CPAR2_207270, CPAR2_207310, CPAR2_207330, CPAR2_207350, CPAR2_207360, CPAR2_207440, CPAR2_207450, CPAR2_207460, CPAR2_207470,
CPAR2_207480, CPAR2_207500, CPAR2_207560, CPAR2_207580, CPAR2_207630, CPAR2_207650, CPAR2_207660.1, CPAR2_207700, CPAR2_207760, CPAR2_207770, CPAR2_207780, CPAR2_207790, CPAR2_207810, CPAR2_207850, CPAR2_207860, CPAR2_207890, CPAR2_207900, CPAR2_208070, CPAR2_208080, CPAR2_208090, CPAR2_208100, CPAR2_208110, CPAR2_208330, CPAR2_208360, CPAR2_208510,
CPAR2_208580, CPAR2_208610, CPAR2_208750, PUT3, CPAR2_208870, CPAR2_208900, CPAR2_209040, CPAR2_209050, CPAR2_209060, CPAR2_209100, CPAR2_209170, CPAR2_209240, CPAR2_209280, CPAR2_209370, CPAR2_209460, CPAR2_209680, CPAR2_209700, CPAR2_209710, CPAR2_209750, CPAR2_209890, CPAR2_210130, CPAR2_210220, CPAR2_210330, CPAR2_210345, CPAR2_210390,
CPAR2_210420, CPAR2_210480, CPAR2_210500, CPAR2_210510, CPAR2_210560, CPAR2_210590, CPAR2_210670, CPAR2_210700, CPAR2_210720, CPAR2_210740, CPAR2_210750, CPAR2_210760, CPAR2_210780, CPAR2_210880, CPAR2_210890, CPAR2_210960, CPAR2_210990, CPAR2_211030, CPAR2_211130, CPAR2_211170, CPAR2_211400, CPAR2_211430, CPAR2_211570, CPAR2_211580, CPAR2_211680,
CPAR2_211710, CPAR2_211770, CPAR2_211790, CPAR2_211830, CPAR2_211850, CPAR2_211860, CPAR2_211870, CPAR2_211880, CPAR2_211920, CPAR2_211950, CPAR2_211960, CPAR2_211980, CPAR2_211990, CPAR2_212020, CPAR2_212040, CPAR2_212080, CPAR2_212100, CPAR2_212160, CPAR2_212230, CPAR2_212250, CPAR2_212260, CPAR2_212340, CPAR2_212360, CPAR2_212370, CPAR2_212440,
CPAR2_212460, CPAR2_212500, CPAR2_212530, CPAR2_212550, CPAR2_212600, CPAR2_212630, CPAR2_212640, CPAR2_212650, CPAR2_212660, CPAR2_212670, CPAR2_212690, CPAR2_212760, CPAR2_212780, CPAR2_212790, CPAR2_212860, CPAR2_212870, CPAR2_212880, CPAR2_212900, CPAR2_212910, CPAR2_212920, CPAR2_212925, CPAR2_212930, CPAR2_213050, CPAR2_213060, CPAR2_213070,
CPAR2_213110, CPAR2_213140, CPAR2_213150, CPAR2_213190, CPAR2_213200, CPAR2_213240, CPAR2_213300, CPAR2_213330, CPAR2_213380, CPAR2_213430, CPAR2_213460, CPAR2_213510, CPAR2_213520, CPAR2_213590, CPAR2_213700, CPAR2_213740, CPAR2_213750, CPAR2_213780, CPAR2_213830, CPAR2_213970, CPAR2_214040, CPAR2_214070, CPAR2_214120, CPAR2_214140, CPAR2_214150,
CPAR2_300020, CPAR2_300080, CPAR2_300200, CPAR2_300210, CPAR2_300280, CPAR2_300320, CPAR2_300330, CPAR2_300340, CPAR2_300420, CPAR2_300480, CPAR2_300520, CPAR2_300540, CPAR2_300560, CPAR2_300570, CPAR2_300600, CPAR2_300610, CPAR2_300680, CPAR2_300690, CPAR2_300730, CPAR2_300740, CPAR2_300750, CPAR2_300780, CPAR2_300840, CPAR2_300880, CPAR2_300920,
CPAR2_301020, CPAR2_301090, CPAR2_301130, CPAR2_301140, CPAR2_301150, CPAR2_301290, CPAR2_301330, CPAR2_301350, CPAR2_301390, CPAR2_301430, CPAR2_301440, CPAR2_301460, CPAR2_301520, SSR1, CPAR2_301570, CPAR2_301620, CPAR2_301630, CPAR2_301660, CPAR2_301680, CPAR2_301790, CPAR2_301820, CPAR2_301870, CPAR2_301880, CPAR2_301900, CPAR2_301930,
CPAR2_301940, CPAR2_301960, CPAR2_302000, CPAR2_302020, CPAR2_302080, CPAR2_302230, CPAR2_302290, CPAR2_302300, CPAR2_302510, CPAR2_302520, CPAR2_302540, CPAR2_302560, CPAR2_302690, CPAR2_302760, CPAR2_302780, CPAR2_302790, CPAR2_302800, CPAR2_302830, CPAR2_302840, CPAR2_302900, CPAR2_302910, CPAR2_303000, CPAR2_303040, CPAR2_303060, CPAR2_303070,
CPAR2_303110, CPAR2_303130, CPAR2_303180, CPAR2_303310, CPAR2_303320, CPAR2_303330, CPAR2_303370, CPAR2_303390, CPAR2_303430, CPAR2_303440, TAC1, CPAR2_303570, CPAR2_303750, CPAR2_303790, CPAR2_303800, CPAR2_303980, CPAR2_304040, CPAR2_304070, CPAR2_304080, CPAR2_304110, CPAR2_304150, CPAR2_304240, CPAR2_304250, CPAR2_304260, CPAR2_304340,
CPAR2_304350, CPAR2_400170, CPAR2_400180, CPAR2_400190, CPAR2_400210, CPAR2_400280, CPAR2_400420, CPAR2_400430, CPAR2_400490, CPAR2_400530, CPAR2_400570, CPAR2_400620, CPAR2_400640, CPAR2_400710, CPAR2_400720, CPAR2_400740, CPAR2_400770, CPAR2_400820, CRH11, CPAR2_400880, CPAR2_400890, PGA53, CPAR2_400970, CPAR2_401090, CPAR2_401160,
CPAR2_401230, CPAR2_401370, CPAR2_401380, CPAR2_401410, CPAR2_401450, CPAR2_401550, BGL2, CPAR2_401650, CPAR2_401660, CPAR2_401730, CPAR2_401790, CPAR2_401850, CPAR2_401860, CPAR2_401900, CPAR2_402040, CPAR2_402060, CPAR2_402100, CPAR2_402130, CPAR2_402150, CPAR2_402170, CPAR2_402230, CPAR2_402240, CPAR2_402250, CPAR2_402260, CPAR2_402300,
CPAR2_402370, CPAR2_402440, CPAR2_402450, CPAR2_402580, CPAR2_402590, CPAR2_402600, CPAR2_402610, CPAR2_402620, CPAR2_402730, CPAR2_402780, CPAR2_402810, CPAR2_402830, CPAR2_402940, CPAR2_403020, CPAR2_403080, CPAR2_403090, CPAR2_403150, CPAR2_403190, CPAR2_403200, CPAR2_403210, CPAR2_403250, CPAR2_403260, CPAR2_403270, CPAR2_403310, CPAR2_403410,
CPAR2_403430, CPAR2_403490, CPAR2_403560, CPAR2_403580, CPAR2_403600, CPAR2_403610, CPAR2_403710, CPAR2_403760, CPAR2_403770, CPAR2_403780, CPAR2_403820, CPAR2_403850, CPAR2_403880, CPAR2_403890, CPAR2_403900, CPAR2_403990, CPAR2_404050, CPAR2_404110, CPAR2_404120, CPAR2_404200, CPAR2_404210, CPAR2_404220, CPAR2_404240, CPAR2_404260, CPAR2_404270,
CPAR2_404370, CPAR2_404390, CPAR2_404420, CPAR2_404510, CPAR2_404530, CPAR2_404560, CPAR2_404570, CPAR2_404610, CPAR2_404660, CPAR2_404690, CPAR2_404720, CPAR2_404740, CPAR2_404820, CPAR2_404830, CPAR2_404840, CPAR2_404850, CPAR2_404880, CPAR2_404970, ERG6, CPAR2_405020, CPAR2_405030, CPAR2_405110, CPAR2_405170, CPAR2_405250, CPAR2_405260,
CPAR2_405420, CPAR2_405440, CPAR2_405520, CPAR2_405580, CPAR2_405620, CPAR2_405650, CPAR2_405660, CPAR2_405770, CPAR2_405810, CPAR2_405850, CPAR2_405870, CPAR2_405880, CPAR2_405980, CPAR2_406010, CPAR2_406030, CPAR2_406050, CPAR2_406090, CPAR2_406130, CPAR2_406180, CPAR2_406200, CPAR2_406210, CPAR2_406230, CPAR2_406330, CPAR2_406350, CPAR2_406380,
CPAR2_406430, CPAR2_406480, CPAR2_406510, CPAR2_406570, CPAR2_406660, CPAR2_406680, CPAR2_406690, CPAR2_406740, CPAR2_406820, CPAR2_406870, CPAR2_406920, CPAR2_406930, CPAR2_406950, CPAR2_406970, CPAR2_407060, CPAR2_407080, CPAR2_407190, CPAR2_407210, CPAR2_407280, CPAR2_407300, CPAR2_407340, CPAR2_407360, CPAR2_407370, CPAR2_407400, CPAR2_407440,
CPAR2_407480, CPAR2_407610, CPAR2_407640, CPAR2_407720, CPAR2_407740, CPAR2_407950, CPAR2_500130, CPAR2_500170, CPAR2_500180, CPAR2_500210, CPAR2_500220, CPAR2_500310, CPAR2_500320, CPAR2_500330, CPAR2_500350, CPAR2_500360, CPAR2_500410, CPAR2_500470, CPAR2_500490, CPAR2_500500, CPAR2_500510, CPAR2_500530, CPAR2_500610, CPAR2_500630, CPAR2_500680,
CPAR2_500710, CPAR2_500760, CPAR2_500770, CPAR2_500850, CPAR2_500880, CPAR2_500900, CPAR2_501100, CPAR2_501130, CPAR2_501190, CPAR2_501200, CPAR2_501300, CPAR2_501340, CPAR2_501370, CPAR2_501415, CPAR2_501460, CPAR2_501490, CPAR2_501500, CPAR2_501510, CPAR2_501530, CPAR2_501540, CPAR2_501570, CPAR2_501660, CPAR2_501800, CPAR2_501880, CPAR2_501910,
CPAR2_501920, CPAR2_501960, CPAR2_501990, CPAR2_502010, CPAR2_502020, CPAR2_502070, CPAR2_502080, CHT22, CHT2, CPAR2_502160, CPAR2_502220, CPAR2_502310, CPAR2_502320, CPAR2_502340, CPAR2_502370, CPAR2_502450, CPAR2_502460, CPAR2_502590, CPAR2_502610, CPAR2_502640, CPAR2_502690, CPAR2_502730, CPAR2_502790, CPAR2_502800, CPAR2_502830,
CPAR2_502940, CPAR2_502960, CPAR2_503020, CPAR2_503030, CPAR2_503050, CPAR2_503080, CPAR2_503130, CPAR2_503200, CPAR2_503230, CPAR2_503240, CPAR2_503260, CPAR2_503270, CPAR2_503320, CPAR2_503360, CPAR2_503430, CPAR2_503500, CPAR2_503570, CPAR2_503630, CPAR2_503660, CPAR2_503700, CPAR2_503710, CPAR2_503740, CPAR2_503800, CPAR2_503830, CPAR2_503880,
CPAR2_504070, CPAR2_504080, CPAR2_504090, CPAR2_504220, CPAR2_600010, CPAR2_600120, CPAR2_600250, CPAR2_600270, HYR31, CPAR2_600440, CPAR2_600460, CPAR2_600530, CPAR2_600540, CPAR2_600570, CPAR2_600580, CPAR2_600590, CPAR2_600600, CPAR2_600610, CPAR2_600640, CPAR2_600650, CPAR2_600680, CPAR2_600690, CPAR2_600870, CPAR2_600890, CPAR2_600910,
CPAR2_600920, CPAR2_600930, CPAR2_600970, CPAR2_600980, CPAR2_600990, CPAR2_601010, CPAR2_601160, CPAR2_601270, CPAR2_601350, CPAR2_601360, CPAR2_601410, CPAR2_601420, CPAR2_601520, CPAR2_601640, CPAR2_601670, CPAR2_601680, CPAR2_601690, CPAR2_601700, CPAR2_601710, CPAR2_601720, CPAR2_601760, CPAR2_601780, CPAR2_601790, CPAR2_601810, CPAR2_601820,
CPAR2_601850, CPAR2_601880, CPAR2_601940, CPAR2_601970, CPAR2_602040, CPAR2_602050, CPAR2_602090, CPAR2_602150, CPAR2_602180, CPAR2_602190, CPAR2_602260, CPAR2_602280, CPAR2_602320, CPAR2_602360, CPAR2_602420, CPAR2_602440, CPAR2_602450, CPAR2_602500, CPAR2_602570, CPAR2_602590, CPAR2_602600, CPAR2_602610, CPAR2_602620, CPAR2_602640, CPAR2_602670,
CPAR2_602680, CPAR2_602710, CPAR2_602760, CPAR2_602770, CPAR2_602860, CPAR2_602870, CPAR2_602900, CPAR2_602930, CPAR2_602950, CPAR2_602960, CPAR2_602990, CPAR2_603000, CPAR2_603030, CPAR2_603040, CPAR2_603050, SUN41, CPAR2_603130, CPAR2_603210, CPAR2_603220, CPAR2_603270, CPAR2_603290, CPAR2_603300, CPAR2_603320, CPAR2_603330, PGA59,
CPAR2_603375, CPAR2_603380, CPAR2_603390, CPAR2_603420, CPAR2_603450, CPAR2_603460, CPAR2_603470, CPAR2_603550, CPAR2_603570, CPAR2_603580, CPAR2_603590, CPAR2_603610, CPAR2_603740, CPAR2_603770, CPAR2_700030, CPAR2_700060, CPAR2_700070, CPAR2_700080, CPAR2_700150, CPAR2_700170, CPAR2_700180, CPAR2_700200, CPAR2_700220, CPAR2_700240, CPAR2_700420,
CPAR2_700470, CPAR2_700500, CPAR2_700520, CPAR2_700550, CPAR2_700580, CPAR2_700590, CPAR2_700620, CPAR2_700650, CPAR2_700670, CPAR2_700680, CPAR2_700700, CPAR2_700710, CPAR2_700850, CPAR2_700900, CPAR2_700910, CPAR2_700920, CPAR2_700950, CPAR2_700970, CPAR2_700980, CPAR2_701020, CPAR2_701040, CPAR2_701110, CPAR2_701120, CPAR2_701150, CPAR2_701220,
CPAR2_701230, CPAR2_701290, CPAR2_701390, CPAR2_701400, CPAR2_701410, CPAR2_701480, CPAR2_701490, CPAR2_701500, CPAR2_701510, CPAR2_701520, CPAR2_701650, CPAR2_701670, CPAR2_701700, CPAR2_701750, CPAR2_701780, CPAR2_701830, CPAR2_701840, CPAR2_701880, CPAR2_701890, CPAR2_701990, CPAR2_702040, CPAR2_702070, CPAR2_702130, CPAR2_702150, CPAR2_702180,
CPAR2_702340, CPAR2_702380, CPAR2_702390, CPAR2_702460, CPAR2_702530, CPAR2_702550, CPAR2_702580, CPAR2_702590, CPAR2_702600, CPAR2_702610, CPAR2_702650, CPAR2_702680, CPAR2_702700, SAP92, SAP91, CPAR2_702760, CPAR2_702810, CPAR2_702820, CPAR2_702840, CPAR2_702850, CPAR2_702870, CPAR2_702880, CPAR2_702920, CPAR2_702930, CPAR2_702940,
CPAR2_702950, CPAR2_702960, CPAR2_703010, CPAR2_703030, CPAR2_703060, CPAR2_703070, CPAR2_703100, CPAR2_703210, CPAR2_703300, CPAR2_703310, CPAR2_703360, CPAR2_703370, CPAR2_703380, CPAR2_703390, CPAR2_703420, CPAR2_703440, CPAR2_703460.1, CPAR2_703480, CPAR2_703490, CPAR2_703560, CPAR2_703570, CPAR2_703600, CPAR2_703610, CPAR2_703620, CPAR2_703670,
CPAR2_703720, CPAR2_703760, CPAR2_703770, CPAR2_703790, CPAR2_703800, CPAR2_703830, CPAR2_703840, CPAR2_703880, CPAR2_703950, CPAR2_703970, CPAR2_704010, CPAR2_704120, CPAR2_704130, CPAR2_704160, CPAR2_704170, CPAR2_704190, CPAR2_704200, CPAR2_704210, CPAR2_704220, CPAR2_704280, CPAR2_704290, HBT1, CPAR2_704370, CPAR2_800070, REP1,
CPAR2_800090, CPAR2_800120, CPAR2_800220, CPAR2_800230, CPAR2_800240, CPAR2_800250, CPAR2_800260, CPAR2_800280, CPAR2_800290, CPAR2_800320, CPAR2_800610, CPAR2_800620, CPAR2_800640, CPAR2_800720, CPAR2_800730, CPAR2_800740, CPAR2_800750, CPAR2_800760, CPAR2_800820, CPAR2_800960, CPAR2_801070, CPAR2_801080, CPAR2_801090, CPAR2_801210, CPAR2_801220,
CPAR2_801250, CPAR2_801360, CPAR2_801390, CPAR2_801400, CPAR2_801450, CPAR2_801480, CPAR2_801490, CPAR2_801500, CPAR2_801510, CPAR2_801550, CPAR2_801560, CPAR2_801655, CPAR2_801660, CPAR2_801680, CPAR2_801690, CPAR2_801700, CPAR2_801720, CPAR2_801810, CPAR2_801850, FAD3, CPAR2_802030, CPAR2_802040, CPAR2_802050, CPAR2_802060, CPAR2_802070,
CPAR2_802090, CPAR2_802190, CPAR2_802210, CPAR2_802240, CPAR2_802300, CPAR2_802310, CPAR2_802370, CPAR2_802470, CPAR2_802510, CPAR2_802520, CPAR2_802570, CPAR2_802600, CPAR2_802610, CPAR2_802690, CPAR2_802700, CPAR2_802710, CPAR2_802720, CPAR2_802750, CPAR2_802770, CPAR2_802860, CPAR2_802870, CPAR2_802890, CPAR2_803020, CPAR2_803030, CPAR2_803040,
CPAR2_803070, CPAR2_803080, CPAR2_803110, CPAR2_803220, CPAR2_803330, CPAR2_803340, CPAR2_803370, CPAR2_803380, CPAR2_803450, CPAR2_803490, CPAR2_803500, CPAR2_803530, CPAR2_803540, CPAR2_803590, CPAR2_803750, CPAR2_803800, CPAR2_803810, CPAR2_803830, CPAR2_803860, CPAR2_803900, CPAR2_803960, CPAR2_804060, CPAR2_804080, CPAR2_804090, CPAR2_804100,
CPAR2_804110, CPAR2_804130, CPAR2_804160, CPAR2_804170, CPAR2_804190, CPAR2_804220, CPAR2_804260, CPAR2_804280, CPAR2_804290, CPAR2_804300, CPAR2_804380, CPAR2_804390, CPAR2_804430, CPAR2_804460, CPAR2_804550, CPAR2_804585, CPAR2_804610, CPAR2_804670, PLB5, CPAR2_804760, CPAR2_804770, CPAR2_804790, CPAR2_804800, CPAR2_804820, CPAR2_804840,
CPAR2_804880, CPAR2_804890, CPAR2_804900, CPAR2_805020, CPAR2_805070, CPAR2_805140, CPAR2_805150, CPAR2_805180, CPAR2_805230, CPAR2_805300, CPAR2_805340, CPAR2_805360, CPAR2_805370, CPAR2_805450, CPAR2_805460, CPAR2_805470, CPAR2_805520, CPAR2_805590, CPAR2_805600, CPAR2_805620, CPAR2_805640, CPAR2_805660, CPAR2_805710, CPAR2_805720, CPAR2_805760,
CPAR2_805770, CPAR2_805780, CPAR2_805790, CPAR2_806000, CPAR2_806090, CPAR2_806120, CPAR2_806160, CPAR2_806220, CPAR2_806230, CPAR2_806260, CPAR2_806350, CPAR2_806380, CPAR2_806430, CPAR2_806500, CPAR2_806530, CPAR2_806600, CPAR2_806610, CPAR2_806620, CPAR2_806640, CPAR2_806690, CPAR2_806710, CPAR2_806830, CPAR2_806860, CPAR2_806980, CPAR2_807040,
CPAR2_807080, CPAR2_807090, CPAR2_807170, CPAR2_807220, CPAR2_807230, CPAR2_807240, CPAR2_807290, CPAR2_807300, CPAR2_807310, CPAR2_807340, CPAR2_807470, CPAR2_807870, CPAR2_807880, CPAR2_807890, CPAR2_807940, CPAR2_807950, CPAR2_807990, CPAR2_808000, CPAR2_808010, CPAR2_808020, CPAR2_808040, CPAR2_808230, CPAR2_808250, CPAR2_808310, CPAR2_808330,
CPAR2_808370, CPAR2_808380, CPAR2_808410, CPAR2_808460, CPAR2_808530, CPAR2_808660, CPAR2_808680, CPAR2_808690, CPAR2_808720, CPAR2_808740, CPAR2_808750, CPAR2_808760, CPAR2_808770, CPAR2_808800, CPAR2_808820, CPAR2_808850, CPAR2_808870, CPAR2_808890, PLB51, CPAR2_809040, CPAR2_809050, CPAR2_809060, CPR-C2, DBF2, ECM331,
ECM42, EFG1, EFH1, ERG11, FET3, FTR1, GAL1, GAL10, GAL102, GAL7, GCF1, HDX1, HGT10, HIS5, LEU4, LIP2, MNX2, MNX3, MTP1, NAG4, NTC1, PDC11, PDI1, PGA30, PGI1,
PHO15, PLB3, PMA1, RBT1, RHD3, SAPP2, SER1, TNA1, TPO3, UPC2, VID27, XOG1, YWP1

RNA-seq analysis - TF GOF vs WT (indirect evidence; PMID 35699442). Strain Cp36. Condition: Overnight growth in YPD liquid at 30°C; cells transferred to Sabouraud dextrose agar for 24 h at 30°C; loops used to inoculate 20 mL RPMI (with MOPS, 2% glucose, pH 7.0) at OD600 0.1; incubated at 35°C with shaking at 110 rpm for 8 h;. TF Mrr1 contains the mutation I283R associated to Gain-of-Function. Genes negatively regulated (618):
ACB1, AOX2, ATF1, BUL1, CFL5, COX15, CPAR2_100290, CPAR2_100400, CPAR2_100430, CPAR2_100510, CPAR2_100530, CPAR2_100580, CPAR2_100590, CPAR2_100800, CPAR2_100840, CPAR2_100850, CPAR2_100910, CPAR2_100920, CPAR2_100930, CPAR2_100940, CPAR2_101070, CPAR2_101140, CPAR2_101160, CPAR2_101350, CPAR2_101400,
CPAR2_101550, CPAR2_101650, CPAR2_101710, CPAR2_101820, CPAR2_101970, CPAR2_102020, CPAR2_102090, CPAR2_102120, CPAR2_102130, CPAR2_102140, CPAR2_102230, CPAR2_102250, CPAR2_102290, CPAR2_102340, CPAR2_102440, CPAR2_102490, CPAR2_102560, CPAR2_102670, CPAR2_102870, CPAR2_102890, CPAR2_103000, CPAR2_103040, CPAR2_103080, CPAR2_103090, CPAR2_103110,
CPAR2_103170, CPAR2_103210, CPAR2_103230, CPAR2_103350, CPAR2_103360, CPAR2_103380, CPAR2_103430, CPAR2_103440, CPAR2_103450, CPAR2_103490, CPAR2_103520, HAC1, CPAR2_103850, CPAR2_103900, CPAR2_103920, CPAR2_104050, CPAR2_104060, CPAR2_104170, CPAR2_104210, CPAR2_104250, CPAR2_104290, CPAR2_104400, CPAR2_104450, CPAR2_104460, CPAR2_104540,
CPAR2_104590, CPAR2_104630, CPAR2_104650, CPAR2_104820, CPAR2_104860, CPAR2_104900, CPAR2_104940, CPAR2_104960, CPAR2_105310, CPAR2_105320, CPAR2_105370, CPAR2_105390, CPAR2_105740, CPAR2_105770, CPAR2_106390, CPAR2_106560, CPAR2_106680, CPAR2_106690, CPAR2_106790, CPAR2_106830, CPAR2_106920, SSA2, CPAR2_106980, CPAR2_107200, CPAR2_107220,
CPAR2_107330, CPAR2_107380, CPAR2_107500, CPAR2_107530, CPAR2_107620, CPAR2_107800, CPAR2_107810, CPAR2_107990, CPAR2_108000, CPAR2_108280, CPAR2_108340, CPAR2_108350, CPAR2_108360, CPAR2_108370, CPAR2_108440, CPAR2_108520, CPAR2_108530, CPAR2_108660, CPAR2_108710, CPAR2_108880, CPAR2_108900, CPAR2_108915, CPAR2_109010, CPAR2_109020, CPAR2_109040,
CPAR2_109070, CPAR2_109110, CPAR2_109390, CPAR2_109460, CPAR2_109470, CPAR2_109640, CPAR2_109700, CPAR2_109740, CPAR2_109780, CPAR2_110060, CPAR2_110100, CPAR2_110370, CPAR2_110380, CPAR2_110430, CPAR2_110490, CPAR2_200660, CPAR2_200820, CPAR2_201190, CPAR2_201900, CPAR2_201920, CPAR2_202120, CPAR2_202130, CPAR2_202370, CPAR2_202420, CPAR2_202860,
CPAR2_203150, CPAR2_203300, CPAR2_203720, CPAR2_203770, CPAR2_203970, CPAR2_204160, CPAR2_204340, HBT2, CPAR2_205000, CPAR2_205120, CPAR2_205290, CPAR2_205310, CPAR2_205520, CPAR2_205680, CPAR2_206270, CPAR2_206500, CPAR2_206870, CPAR2_206990, CPAR2_207330, CPAR2_207700, CPAR2_207790, CPAR2_207890, CPAR2_208110, CPAR2_208430, CPAR2_209270,
CPAR2_209370, CPAR2_209690, CPAR2_210480, CPAR2_210500, CPAR2_210510, CPAR2_210700, CPAR2_210740, CPAR2_210750, CPAR2_211830, CPAR2_211920, CPAR2_212100, CPAR2_212510, CPAR2_212640, CPAR2_212860, CPAR2_212925, CPAR2_213060, CPAR2_213070, CPAR2_213700, CPAR2_213780, CPAR2_300100, CPAR2_300110, CSA1, CPAR2_300200, CPAR2_300210, CPAR2_300280,
CPAR2_300320, CPAR2_300360, CPAR2_300510, CPAR2_300560, CPAR2_300570, CPAR2_300580, CPAR2_300600, CPAR2_300610, CPAR2_300620, CPAR2_300630, CPAR2_300660, CPAR2_300670, CPAR2_300680, CPAR2_300730, CPAR2_300740, CPAR2_300770, CPAR2_300780, CPAR2_300830, CPAR2_301120, CPAR2_301140, CPAR2_301300, CPAR2_301380, CPAR2_301390, CPAR2_301420, CPAR2_301430,
CPAR2_301440, CPAR2_301460, CPAR2_301580, CPAR2_301610, CPAR2_301660, CPAR2_301680, CPAR2_301690, CPAR2_301820, CPAR2_301870, CPAR2_301890, CPAR2_301940, CPAR2_302000, CPAR2_302020, CPAR2_302270, CPAR2_302290, CPAR2_302555, CPAR2_302690, CPAR2_302780, CPAR2_302790, CPAR2_302820, CPAR2_302830, CPAR2_302900, CPAR2_302910, CPAR2_303000, CPAR2_303070,
CPAR2_303130, CPAR2_303190, CPAR2_303320, CPAR2_303330, CPAR2_303530, CPAR2_303680, CPAR2_304040, CPAR2_304050, CPAR2_304110, CPAR2_304120, CPAR2_304250, CPAR2_304260, CPAR2_304330, CPAR2_304340, CPAR2_304350, CPAR2_304360, CPAR2_400490, CPAR2_400620, CPAR2_400880, CPAR2_400890, PGA53, CPAR2_400970, CPAR2_401040, CPAR2_401200, CPAR2_401220,
CPAR2_401230, CPAR2_401370, CPAR2_401450, CPAR2_401550, CPAR2_401640, CPAR2_401790, CPAR2_401850, CPAR2_402020, CPAR2_402100, CPAR2_402130, CPAR2_402140, CPAR2_402150, CPAR2_402160, CPAR2_402240, CPAR2_402250, CPAR2_402260, CPAR2_402370, CPAR2_402420, CPAR2_402450, CPAR2_402570, CPAR2_402580, CPAR2_402590, CPAR2_402690, CPAR2_402730, CPAR2_402780,
CPAR2_402820, CPAR2_402830, CPAR2_402870, CPAR2_402920, CPAR2_402940, CPAR2_403090, CPAR2_403150, CPAR2_403220, CPAR2_403260, CPAR2_403280, CPAR2_403430, CPAR2_403560, CPAR2_403710, CPAR2_403730, CPAR2_403780, CPAR2_403850, CPAR2_403870, CPAR2_403880, CPAR2_403890, CPAR2_404120, CPAR2_404170, CPAR2_404190, CPAR2_404200, CPAR2_404240, CPAR2_404260,
CPAR2_404290, CPAR2_404380, CPAR2_404420, CPAR2_404700, CPAR2_404710, CPAR2_404720, ALS6, CPAR2_404830, CPAR2_404840, CPAR2_405220, CPAR2_405600, CPAR2_405650, CPAR2_405690, CPAR2_405750, CPAR2_405790, CPAR2_405820, CPAR2_405850, CPAR2_405880, CPAR2_406030, CPAR2_406200, CPAR2_406250, CPAR2_406680, CPAR2_406690, CPAR2_406740, CPAR2_406820,
CPAR2_406930, CPAR2_406950, CPAR2_406970, CPAR2_407170, CPAR2_407230, CPAR2_407280, CPAR2_407370, CPAR2_407950, CPAR2_500130, CPAR2_500170, CPAR2_500320, CPAR2_500330, CPAR2_500490, CPAR2_500530, CPAR2_500550, CPAR2_500760, CPAR2_500770, CPAR2_500860, CPAR2_500900, CPAR2_501030, CPAR2_501050, CPAR2_501300, CPAR2_501420, CPAR2_501510, CPAR2_501520,
CPAR2_501660, CPAR2_501670, CPAR2_501890, CPAR2_501920, CPAR2_501990, CPAR2_502010, CPAR2_502090, CPAR2_502100, CPAR2_502110, CHT2, CPAR2_502160, CPAR2_502330, CPAR2_502450, CPAR2_502460, CPAR2_502470, CPAR2_502600, CPAR2_502650, CPAR2_502730, CPAR2_503080, CPAR2_503120, CPAR2_503130, CPAR2_503200, CPAR2_503570, CPAR2_503750, CPAR2_503820,
CPAR2_503850, CPAR2_503880, CPAR2_504070, CPAR2_504140, CPAR2_504210, CPAR2_600280, CPAR2_600530, CPAR2_600590, CPAR2_600600, CPAR2_600610, CPAR2_600770, CPAR2_600910, CPAR2_600930, CPAR2_600940, CPAR2_600970, CPAR2_601260, CPAR2_601320, CPAR2_601350, CPAR2_601420, CPAR2_601610, CPAR2_601690, CPAR2_601740, CPAR2_601750, CPAR2_602150, CPAR2_602260,
CPAR2_602440, CPAR2_602610, CPAR2_602760, CPAR2_602930, CPAR2_602950, CPAR2_602990, CPAR2_603000, CPAR2_603050, CPAR2_603100, CPAR2_603270, PGA59, CPAR2_603570, CPAR2_603590, CPAR2_603610, CPAR2_603700, CPAR2_700010, CPAR2_700070, CPAR2_700080, CPAR2_700090, CPAR2_700180, CPAR2_700500, CPAR2_700650, CPAR2_700910, CPAR2_700950, CPAR2_700970,
CPAR2_700980, CPAR2_701120, CPAR2_701220, CPAR2_701330, CPAR2_701400, CPAR2_701410, CPAR2_701470, CPAR2_701480, CPAR2_701510, CPAR2_701780, CPAR2_701840, CPAR2_701880, CPAR2_702130, CPAR2_702150, CPAR2_702180, CPAR2_702310, CPAR2_702470, CPAR2_702530, CPAR2_702580, CPAR2_702590, CPAR2_702600, CPAR2_702650, CPAR2_702680, CPAR2_702700, CPAR2_702760,
CPAR2_702920, CPAR2_702930, CPAR2_702940, CPAR2_702950, CPAR2_702970, CPAR2_703030, CPAR2_703150, CPAR2_703310, CPAR2_703360, CPAR2_703380, CPAR2_703390, CPAR2_703490, CPAR2_703880, CPAR2_703950, CPAR2_704010, CPAR2_704040, CPAR2_704280, CPAR2_800060, CPAR2_800070, REP1, CPAR2_800090, CPAR2_800240, CPAR2_800250, CPAR2_800370, CPAR2_800410,
CPAR2_800720, CPAR2_800740, CPAR2_800760, CPAR2_800950, CPAR2_800960, CPAR2_801210, CPAR2_801220, CPAR2_801450, CPAR2_801500, CPAR2_801660, CPAR2_801680, CPAR2_801850, FAD3, CPAR2_801970, CPAR2_802050, CPAR2_802060, CPAR2_802220, CPAR2_802240, CPAR2_802260, CPAR2_802360, CPAR2_802410, CPAR2_802550, CPAR2_802560, CPAR2_802570, CPAR2_802600,

Systematic name: CPAR2_807270
